Assessment of Alveolar Macrophage Dysfunction Using an in vitro Model of Acute Respiratory Distress Syndrome
Assessment of Alveolar Macrophage Dysfunction Using an in vitro Model of Acute Respiratory Distress Syndrome. Rahul Y. Mahida, et al. Front Med (Lausanne). 2021;8:737859. PMC8511446, F5

Rac1 intracellular signaling pathways in alveolar macrophages. Alveolar macrophage efferocytosis is regulated by surface receptors MerTK and SIRPα. Gas6 binds to PS on the surface of apoptotic cells. Activation of MerTK by the PS opsonin Gas6 can trigger signaling cascades via PI3K and Vav1, which both upregulate Rac1. Activation of Rac1 results in cytoskeletal rearrangement and efferocytosis of the apoptotic cell. Activation of SIRPα by SP-A (or SP-D) triggers a signaling cascade along the SHP1/RhoA/ROCK/PTEN pathway, which inhibits PI3K signaling, and ultimately downregulates Rac1, thereby inhibiting efferocytosis. Gas6, growth arrest specific-6; MerTK, Mer tyrosine kinase receptor; PI3K, phosphatidylinositol 3′-OH kinase; PS, phosphatidylserine; PTEN, phosphatase and tensin homolog; ROCK, Rho-associated kinase; SHP-1, Src homology region 2 domain-containing phosphatase-1; SIRPα, signal regulatory protein-α; SPA/D, surfactant protein A/D.

Text mining of the figure suggests these Homo sapiens genes: SIRPA, RHOA, RAC1, VAV1, GAS6, MERTK
